Pathway figure: MiR-103a-3p Promotes Zika Virus Replication by Targeting OTU Deubiquitinase 4 to Activate p38 Mitogen-Activated Protein Kinase Signaling Pathway
Paper: MiR-103a-3p Promotes Zika Virus Replication by Targeting OTU Deubiquitinase 4 to Activate p38 Mitogen-Activated Protein Kinase Signaling Pathway. Haiyan Ye, et al. Front Microbiol. 2022;13:862580. PMC8934420, F6
Possible Homo sapiens genes, matched automatically to the figure's text: OTUD4, CRK, MAPK14, MAPK1, AIMP2, GRAP2, AHSA1, POLDIP2, MAPK11, MAPK12, MAPK13, MAPK3, MAPK8, MAPK9, MAPK10, MAP2K3, MAP2K6, MAPKAPK2, HSPB1, HSPB2

Caption: Proposed model for miR-103a-3p regulates ZIKV replication. In response to ZIKV infection, p38 MAPK is activated as shown by increased phosphorylated of HSP27 which facilitates ZIKV replication. Suppressed activity of p38 MAPK by SB203580 inhibits ZIKV replication. ZIKV infection also induces miR-103a-3p expression, which targets OTUD4 to regulate p38 MAPK signaling pathway to stimulate ZIKV replication. MiR-103a-3p is one of the host genes exploited by ZIKV to benefit its replication and targeting this gene or the p38 MAPK signaling pathway may be a potential novel strategy to treat ZIKV infection.
